BMPR2 and CAV‐1 in PAH
Pulmonary Hypertension: Molecular Mechanisms and Clinical Studies. Joseph Adu‐Amankwaah, et al. MedComm (2020). 2025 Mar;6(3). PMC11892029, F2

The role of BMPR2 and CAV‐1 in PAH. (A) The role of BMPR2 in PH. In PAECs and PASMCs, mutations in BMPR2 lead to a reduction in BMPR2 protein levels, disrupting the BMP signaling pathway and promoting excessive cell proliferation. Additionally, in PAECs, BMPR2 mutations contribute to PH by inhibiting IL‐15Ra expression at the cell membrane through disruption of the trans‐Golgi network. Furthermore, in PASMCs, reduced BMPR2 levels affect histone methylation, leading to increased NFYA expression, which in turn enhances cell cycle progression and glycolytic protein expression, further driving pathological remodeling in PH. (B) The role of CAV‐1 in PH. Similarly, a decrease in Cav‐1 at the cell membrane in both PAECs and PASMCs contributes to the development of PH. In PAECs, the oxidant molecule peroxynitrite, produced by NOX1 and iNOS, modifies Cav‐1, leading to reduced calcium influx in vascular endothelial cells. This inhibits vasodilation and promotes PH. Additionally, Cavin‐1 competitively binds to Cav‐1, reducing BMPR2 levels at the cell membrane, thereby inhibiting its downstream signaling and driving vascular remodeling. Vascular injury‐induced shedding of MVs and sAB depletes Cav‐1, further decreasing BMPR2 levels. This shedding also enhances TGF‐β production by macrophages, contributing to disease progression. In PASMCs, activation of PPARγ by the agonist GW1929 requires Cav‐1 and leads to increased p38 and ERK1/2 phosphorylation, promoting apoptosis while inhibiting proliferation. Moreover, PPARγ activation by GW1929 significantly reduces hypoxia‐induced Cav‐1 upregulation, establishing a negative feedback mechanism that regulates its expression. PAEC, pulmonary artery endothelial cell; PASMC, pulmonary artery smooth muscle cell; PAH, pulmonary arterial hypertension; PH, pulmonary hypertension; PAEC, pulmonary artery endothelial cell; PASMC, pulmonary artery smooth muscle cell; PAH, pulmonary arterial hypertension; PH, pulmonary hypertension; GW1929, a PPARγ agonist; MVs, microvesicles; sAB, small apoptotic bodies; CSD, caveolin scaffolding domain; NK, cell natural killer cell

Text mining of the figure suggests these Homo sapiens genes: BMPR2, IL15RA, PAH, GMPR2, NOTCH3, RHOA, RAC1, TAGLN, CTNNB1, CAV1, CCNB1, NFYA
